L-tryptophan biosynthesis in Streptomyces coelicolor (strain ATCC BAA-471 / A3(2) / M145)

Class: Amino-acid biosynthesis

Sub-pathway: L-tryptophan from chorismate
Step 1 of 5: Anthranilate synthase component 1, gene trpE (SCO3214), UniProt Q9Z4W7, EC 4.1.3.27
  chorismate + L-glutamine = anthranilate + pyruvate + L-glutamate + H(+) [RHEA:21732]
  Cofactors: Mg(2+)
  Regulation: Feedback inhibited by tryptophan.
  Function: Part of a heterotetrameric complex that catalyzes the two-step biosynthesis of anthranilate, an intermediate in the biosynthesis of L-tryptophan. In the first step, the glutamine-binding beta subunit (TrpG) of anthranilate synthase (AS) provides the glutamine amidotransferase activity which generates ammonia as a substrate that, along with chorismate, is used in the second step, catalyzed by the large alpha subunit of AS (TrpE) to produce anthranilate. In the absence of TrpG, TrpE can synthesize anthranilate directly from chorismate and high concentrations of ammonia (By similarity).
Step 2 of 5: Anthranilate phosphoribosyltransferase 1, gene trpD1 (SCO2147), UniProt O68608, EC 2.4.2.18
  N-(5-phospho-beta-D-ribosyl)anthranilate + diphosphate = 5-phospho-alpha-D-ribose 1-diphosphate + anthranilate [RHEA:11768]
  Cofactors: Mg(2+)
  Function: Catalyzes the transfer of the phosphoribosyl group of 5-phosphorylribose-1-pyrophosphate (PRPP) to anthranilate to yield N-(5'-phosphoribosyl)-anthranilate (PRA).
  Evidence for the pathway: by sequence model
Step 2 of 5: Anthranilate phosphoribosyltransferase 2, gene trpD2 (SCO3212), UniProt Q9Z4W9, EC 2.4.2.18
  N-(5-phospho-beta-D-ribosyl)anthranilate + diphosphate = 5-phospho-alpha-D-ribose 1-diphosphate + anthranilate [RHEA:11768]
  Cofactors: Mg(2+)
  Function: Catalyzes the transfer of the phosphoribosyl group of 5-phosphorylribose-1-pyrophosphate (PRPP) to anthranilate to yield N-(5'-phosphoribosyl)-anthranilate (PRA).
  Evidence for the pathway: by sequence model
Step 3 of 5: Phosphoribosyl isomerase A, gene priA (SCO2050), UniProt P16250, EC 5.3.1.16, 5.3.1.24
  1-(5-phospho-beta-D-ribosyl)-5-[(5-phospho-beta-D-ribosylamino)methylideneamino]imidazole-4-carboxamide = 5-[(5-phospho-1-deoxy-D-ribulos-1-ylimino)methylamino]-1-(5-phospho-beta-D-ribosyl)imidazole-4-carboxamide [RHEA:15469] PMID:15654319
  N-(5-phospho-beta-D-ribosyl)anthranilate = 1-(2-carboxyphenylamino)-1-deoxy-D-ribulose 5-phosphate [RHEA:21540] PMID:15654319
  Location: Cytoplasm
Step 4 of 5: Indole-3-glycerol phosphate synthase 1, gene trpC1 (SCO2039), UniProt O68814, EC 4.1.1.48
  1-(2-carboxyphenylamino)-1-deoxy-D-ribulose 5-phosphate + H(+) = (1S,2R)-1-C-(indol-3-yl)glycerol 3-phosphate + CO2 + H2O [RHEA:23476]
Step 4 of 5: Indole-3-glycerol phosphate synthase 2, gene trpC2 (SCO3211), UniProt Q9Z4X0, EC 4.1.1.48
  1-(2-carboxyphenylamino)-1-deoxy-D-ribulose 5-phosphate + H(+) = (1S,2R)-1-C-(indol-3-yl)glycerol 3-phosphate + CO2 + H2O [RHEA:23476]
Step 5 of 5: Tryptophan synthase alpha chain, gene trpA (SCO2036), UniProt O68816, EC 4.2.1.20
  (1S,2R)-1-C-(indol-3-yl)glycerol 3-phosphate + L-serine = D-glyceraldehyde 3-phosphate + L-tryptophan + H2O [RHEA:10532]
  Function: The alpha subunit is responsible for the aldol cleavage of indoleglycerol phosphate to indole and glyceraldehyde 3-phosphate.
  Evidence for the pathway: by sequence model
Step 5 of 5: Tryptophan synthase beta chain, gene trpB (SCO2037), UniProt O05625, EC 4.2.1.20
  (1S,2R)-1-C-(indol-3-yl)glycerol 3-phosphate + L-serine = D-glyceraldehyde 3-phosphate + L-tryptophan + H2O [RHEA:10532]
  Cofactors: pyridoxal 5'-phosphate
